# Arginyl-tRNA synthetase (argS, PA5051); also called Arginine--tRNA ligase, ArgRS

Organism: Pseudomonas aeruginosa PAO1
Location: Cytoplasm
General function: Involved in nucleotide binding
Specific function: ATP + L-arginine + tRNA(Arg) = AMP + diphosphate + L-arginyl-tRNA(Arg)

## Reactions
L-Arginine + Adenosine triphosphate + tRNA(Arg) <=> Adenosine monophosphate + L-Arginyl-tRNA(Arg) + Pyrophosphate
L-Arginine + tRNA(Arg) + Adenosine triphosphate + Hydrogen ion => Pyrophosphate + Adenosine monophosphate + L-arginyl-tRNA(Arg)
a tRNAarg + L-arginine + ATP + H+ => an L-arginyl-[tRNAarg] + AMP + diphosphate

## Metabolites
Adenosine monophosphate; Adenosine triphosphate; Hydrogen ion; L-Arginine; Pyrophosphate

## Gene Ontology
Component: cell part; cytoplasm; intracellular part
Function: adenyl nucleotide binding; adenyl ribonucleotide binding; aminoacyl-tRNA ligase activity; arginine-tRNA ligase activity; ATP binding; binding; catalytic activity; ligase activity; ligase activity, forming aminoacyl-tRNA and related compounds; ligase activity, forming carbon-oxygen bonds; nucleoside binding; nucleotide binding; purine nucleoside binding
Process: arginyl-tRNA aminoacylation; biosynthetic process; cellular macromolecule biosynthetic process; cellular macromolecule metabolic process; macromolecule biosynthetic process; macromolecule metabolic process; metabolic process; ncRNA metabolic process; RNA metabolic process; translation; tRNA aminoacylation; tRNA aminoacylation for protein translation; tRNA metabolic process